TYR transport in Acinetobacter baumannii AYE
Subsystem of Curated model of A. baumannii AYE (BioModels MODEL2406250007), a genome-scale metabolic model of Acinetobacter baumannii AYE. It holds 2 reactions and 3 genes.

reaction | equation | compartment | EC | gene rule | PMID
TYRt: L-tyrosine transport | L-Tyrosine [extracellular space] => L-Tyrosine [cytosol] | several | - | - | -
TYRt2r: L tyrosine reversible transport via proton symport | H+ [extracellular space] + L-Tyrosine [extracellular space] => H+ [cytosol] + L-Tyrosine [cytosol] | several | - | ABAYE_RS05610 or ABAYE_RS00900 or ABAYE_RS04155 | -

Genes: ABAYE_RS05610, ABAYE_RS00900, ABAYE_RS04155